(R)-lavandulyl diphosphate + H2O = (R)-lavandulol + diphosphate
Rhea reaction RHEA:60696

Left side:
- (R)-lavandulyl diphosphate [(R)-lavandulyl diphosphate(3−)]: CHEBI:143949; formula C10H17O7P2, charge -3; SMILES C=C(C)[C@@H](CC=C(C)C)COP(=O)([O-])OP(=O)([O-])[O-]
- H2O [water]: CHEBI:15377; formula H2O, charge 0; SMILES O
Right side:
- (R)-lavandulol: CHEBI:50283; formula C10H18O, charge 0; SMILES C=C(C)[C@H](CO)CC=C(C)C
- diphosphate [diphosphate(3−)]: CHEBI:33019; formula HO7P2, charge -3; SMILES O=P([O-])([O-])OP(=O)([O-])O
Reaction SMILES (left to right): C=C(C)[C@@H](CC=C(C)C)COP(=O)([O-])OP(=O)([O-])[O-].[H]O[H]>>C=C(C)[C@H](CO)CC=C(C)C.O=P([O-])([O-])OP(=O)([O-])O
Status: approved, chemically balanced.

Enzymes curated in Swiss-Prot (1 proteins, 1 organisms):
- Tanacetum cinerariifolium (Dalmatian daisy) (Chrysanthemum cinerariifolium): CDS, Bifunctional chrysanthemol synthase, chloroplastic (P0C565; physiological direction left-to-right; experimental; PMID:25378387)

Literature: PMID:25378387
